1'-[1,2-di-(9Z-octadecenoyl)-sn-glycero-3-phospho]-3'-[1-(9Z-octadecenoyl)-sn-glycero-3-phospho]-glycerol + H2O = 1',3'-bis-[1-(9Z-octadecenoyl)-sn-glycero-3-phospho]-glycerol + (9Z)-octadecenoate + H(+)
Rhea reaction RHEA:40467

Left side:
- 1'-[1,2-di-(9Z-octadecenoyl)-sn-glycero-3-phospho]-3'-[1-(9Z-octadecenoyl)-sn-glycero-3-phospho]-glycerol [trioleoyl 2-monolysocardiolipin(2−)]: CHEBI:77259; formula C63H116O16P2, charge -2; SMILES CCCCCCCC/C=C\CCCCCCCC(=O)OC[C@@H](O)COP(=O)([O-])OCC(O)COP(=O)([O-])OC[C@@H](COC(=O)CCCCCCC/C=C\CCCCCCCC)OC(=O)CCCCCCC/C=C\CCCCCCCC
- H2O [water]: CHEBI:15377; formula H2O, charge 0; SMILES O
Right side:
- 1',3'-bis-[1-(9Z-octadecenoyl)-sn-glycero-3-phospho]-glycerol [1,1'-dioleyl 2,2'-dilysocardiolipin(2−)]: CHEBI:77256; formula C45H84O15P2, charge -2; SMILES CCCCCCCC/C=C\CCCCCCCC(=O)OC[C@@H](O)COP(=O)([O-])OCC(O)COP(=O)([O-])OC[C@H](O)COC(=O)CCCCCCC/C=C\CCCCCCCC
- (9Z)-octadecenoate [oleate]: CHEBI:30823; formula C18H33O2, charge -1; SMILES CCCCCCCC/C=C\CCCCCCCC(=O)[O-]
- H(+) [hydron]: CHEBI:15378; formula H, charge 1; SMILES [H+]
Reaction SMILES (left to right): CCCCCCCC/C=C\CCCCCCCC(=O)OC[C@@H](O)COP(=O)([O-])OCC(O)COP(=O)([O-])OC[C@@H](COC(=O)CCCCCCC/C=C\CCCCCCCC)OC(=O)CCCCCCC/C=C\CCCCCCCC.[H]O[H]>>CCCCCCCC/C=C\CCCCCCCC(=O)OC[C@@H](O)COP(=O)([O-])OCC(O)COP(=O)([O-])OC[C@H](O)COC(=O)CCCCCCC/C=C\CCCCCCCC.CCCCCCCC/C=C\CCCCCCCC(=O)[O-].[H+]
Status: approved, chemically balanced.
Specific form of: 1'-[1,2-diacyl-sn-glycero-3-phospho],3'-[1-acyl-sn-glycero-3-phospho]-glycerol + H2O = 1',3'-bis-[1-acyl-sn-glycero-3-phospho]-glycerol + a fatty acid + H(+) (RHEA:44616)

Enzymes curated in Swiss-Prot (7 proteins, 4 organisms):
- Homo sapiens (Human): PLA2G6, 85/88 kDa calcium-independent phospholipase A2 (O60733; physiological direction left-to-right; experimental; PMID:23533611); PLA2G5, Phospholipase A2 group V (P39877; physiological direction left-to-right; experimental; PMID:23533611)
- Cricetulus griseus (Chinese hamster) (Cricetulus barabensis griseus): PLA2G6, 85/88 kDa calcium-independent phospholipase A2 (A0A3L7I2I8; physiological direction left-to-right; by similarity)
- Mus musculus (Mouse): Pla2g5, Phospholipase A2 group V (P97391; physiological direction left-to-right; by similarity); Pla2g6, 85/88 kDa calcium-independent phospholipase A2 (P97819; physiological direction left-to-right; by similarity)
- Rattus norvegicus (Rat): Pla2g5, Phospholipase A2 group V (P51433; physiological direction left-to-right; by similarity); Pla2g6, 85/88 kDa calcium-independent phospholipase A2 (P97570; physiological direction left-to-right; by similarity)

Literature: PMID:23533611
